Module M6: aromatic amino acid family biosynthetic process
Corynebacterium glutamicum ATCC 13032, Abasy Atlas

Enriched processes: aromatic amino acid family biosynthetic process (GO:0009073, q = 2.6e-03); chorismate biosynthetic process (GO:0009423, q = 2.6e-03)
Method: natural decomposition of the regulatory network into locally independent modules

Genes:
- aroQ: 3-dehydroquinate dehydratase
- cg0501: integral membrane transport protein
- cg0502: phosphate isomerase/epimerase
- qsuD: quinate/shikimate dehydrogenase
- qsuR: LysR family transcriptional regulator
